Vpreb1a (MGI:MGI:98936)
Organism: Mus musculus
Type: Gene Ontology causal activity model

Annotated activities:
- Vpreb1a acts causally upstream of or within B cell proliferation [PMID 15909309]
- Vpreb1a acts causally upstream of or within regulation of cell size (occurs in femur; occurs in B cell) [PMID 15909309]
- Vpreb1a acts causally upstream of or within cell morphogenesis (occurs in spleen) [PMID 15909309]
- Vpreb1a acts causally upstream of or within hemopoiesis [PMID 10221657]
- Vpreb1a acts causally upstream of or within regulation of cell size (occurs in femur) [PMID 15909309]
- Vpreb1a acts causally upstream of or within homeostasis of number of cells (occurs in spleen; acts on population of B cell) [PMID 15909309]
- Vpreb1a acts causally upstream of or within regulation of cell size (occurs in B cell; occurs in spleen) [PMID 15909309]
- Vpreb1a acts causally upstream of or within immunoglobulin production (occurs in B cell; occurs in spleen) [PMID 15909309]
- Vpreb1a acts causally upstream of or within immune response [PMID 8625987]
- Vpreb1a has protein binding; input Igll1 [PMID 8625987]
- Vpreb1a has signaling receptor activity [PMID 8625987]
Other statements:
- Vpreb1a (located in external side of plasma membrane (part of femur)) [PMID 15909309]
- Vpreb1a (located in plasma membrane) [PMID 8625987]
- immunoglobulin production (occurs in spleen) [PMID 15909309]
- regulation of cell size (occurs in femur) [PMID 15909309]
- regulation of cell size (occurs in spleen) [PMID 15909309]